Leukotriene metabolism in Haemonchus contortus
Subsystem of Haecon_GEMv05, a genome-scale metabolic model of Haemonchus contortus. It holds 137 reactions and 79 genes.

1. MAR01084, EC 2.3.2.2
   H+ + leukotriene C4 => 5-L-gamma-glutamyl + LTD4  (extracellular)
   Genes: V3C99_005104
   Evidence: PMID 6122208

2. MAR01088, EC 2.3.1.-
   CoA + H+ + N-acetyl-LTE4 <=> acetyl-CoA + leukotriene E4  (cytosol)
   Genes: V3C99_000226 or V3C99_001399 or V3C99_002685 or V3C99_002824 or V3C99_003736 or V3C99_004060 or V3C99_004062 or V3C99_004065 or V3C99_004067 or V3C99_005073 or V3C99_005399 or V3C99_006463 or V3C99_006487 or V3C99_007516 or V3C99_008535 or V3C99_009211 or V3C99_009426 or V3C99_009436 or V3C99_013393 or V3C99_013935 or V3C99_013936 or V3C99_016257 or V3C99_016773 or V3C99_018559
   Evidence: PMID 9870464, 9755286, 10833489, 9526099

3. MAR01087
   H+ + leukotriene E4 => 11-trans-LTE4  (cytosol)

4. MAR01091, EC 2.3.1.-
   CoA + H+ + N-acetyl-LTE4 <=> acetyl-CoA + leukotriene E4  (nucleus)
   Genes: V3C99_000226 or V3C99_001399 or V3C99_002685 or V3C99_002824 or V3C99_003736 or V3C99_004060 or V3C99_004062 or V3C99_004065 or V3C99_004067 or V3C99_005073 or V3C99_005399 or V3C99_006463 or V3C99_006487 or V3C99_007516 or V3C99_008535 or V3C99_009211 or V3C99_009426 or V3C99_009436 or V3C99_013393 or V3C99_013935 or V3C99_013936 or V3C99_016257 or V3C99_016773 or V3C99_018559
   Evidence: PMID 9870464, 9755286, 10833489, 9526099

5. MAR01092
   H2O + leukotriene A4 => 12-epi-LTB4  (cytosol)

6. MAR01098, EC 1.1.1.-
   13,14-dihydro-15-oxo-lipoxin A4 + NADP+ <=> 15-oxo-lipoxin A4 + H+ + NADPH  (cytosol)
   Genes: V3C99_000626 or V3C99_003719 or V3C99_003720 or V3C99_006736 or V3C99_007365 or V3C99_007366 or V3C99_007367 or V3C99_007720 or V3C99_007878 or V3C99_010602 or V3C99_013074 or V3C99_015227 or V3C99_015458 or V3C99_015840 or V3C99_019223
   Evidence: PMID 10837478

7. MAR01100, EC 1.1.1.184
   leukotriene B4 + NAD+ => 12-keto-LTB4 + H+ + NADH  (cytosol)
   Genes: V3C99_007878
   Evidence: PMID 9862787, 11368003, 9799565

8. MAR01119, EC 2.5.1.18
   12-keto-LTB4 + GSH <=> 12-oxo-c-LTB3  (cytosol)
   Genes: V3C99_001285 or V3C99_002273 or V3C99_008196 or V3C99_010488 or V3C99_011365 or V3C99_011366 or V3C99_011368 or V3C99_011369 or V3C99_011370 or V3C99_011371 or V3C99_011372 or V3C99_018865
   Evidence: PMID 8244977

9. MAR01123, EC 1.1.1.184
   10,11-dihydro-12R-hydroxy-LTC4 + NADP+ <=> 12-oxo-c-LTB3 + H+ + NADPH  (cytosol)
   Genes: V3C99_007878
   Evidence: PMID 8244977

10. MAR01228, EC 1.3.1.-
   12-keto-LTB4 + H+ + NADH => 10,11-dihydro-12-oxo-LTB4 + NAD+  (cytosol)
   Genes: V3C99_001435 or V3C99_013360
   Evidence: PMID 9862787, 8244977

11. MAR01231, EC 1.1.1.184
   10,11-dihydro-12-oxo-LTB4 + H+ + NADPH => 10,11-dihydro-LTB4 + NADP+  (cytosol)
   Genes: V3C99_007878
   Evidence: PMID 9862787, 8244977

12. MAR01263, EC 6.2.1.3
   10,11-dihydro-LTB4 + ATP + CoA => 10,11-dihydro-LTB4-CoA + AMP + PPi  (cytosol)
   Genes: V3C99_001177 or V3C99_008910 or V3C99_019229
   Evidence: PMID 9784915

13. MAR01285
   10,11-dihydro-12-epi-LTB4 <=> 10,11-dihydro-LTB4  (cytosol)
   Evidence: PMID 9862787, 8244977

14. MAR01280, EC 1.1.1.184
   10,11-dihydro-12-epi-LTB4 + NADP+ <=> 10,11-dihydro-12-oxo-LTB4 + H+ + NADPH  (cytosol)
   Genes: V3C99_007878

15. MAR01101, EC 1.1.1.184
   leukotriene B4 + NAD+ => 12-keto-LTB4 + H+ + NADH  (mitochondria)
   Genes: V3C99_007878
   Evidence: PMID 9862787, 11368003, 9799565

16. MAR01120, EC 2.5.1.18
   12-keto-LTB4 + GSH <=> 12-oxo-c-LTB3  (mitochondria)
   Genes: V3C99_001285 or V3C99_002273 or V3C99_008196 or V3C99_010488 or V3C99_011365 or V3C99_011366 or V3C99_011368 or V3C99_011369 or V3C99_011370 or V3C99_011371 or V3C99_011372 or V3C99_018865
   Evidence: PMID 8244977

17. MAR01124, EC 1.1.1.184
   10,11-dihydro-12R-hydroxy-LTC4 + NADP+ <=> 12-oxo-c-LTB3 + H+ + NADPH  (mitochondria)
   Genes: V3C99_007878
   Evidence: PMID 8244977

18. MAR01229, EC 1.3.1.-
   12-keto-LTB4 + H+ + NADH => 10,11-dihydro-12-oxo-LTB4 + NAD+  (mitochondria)
   Genes: V3C99_001435 or V3C99_013360
   Evidence: PMID 9862787, 8244977

19. MAR01232, EC 1.1.1.184
   10,11-dihydro-12-oxo-LTB4 + H+ + NADPH => 10,11-dihydro-LTB4 + NADP+  (mitochondria)
   Genes: V3C99_007878
   Evidence: PMID 9862787, 8244977

20. MAR01264, EC 6.2.1.3
   10,11-dihydro-LTB4 + ATP + CoA => 10,11-dihydro-LTB4-CoA + AMP + PPi  (mitochondria)
   Genes: V3C99_001177 or V3C99_008910 or V3C99_019229
   Evidence: PMID 9784915

21. MAR01270, EC 1.3.3.6
   10,11-dihydro-LTB4-CoA + O2 => 5(S),12(R)-dihydroxy-eicosa-2,8-trans-6,14-cis-tetraenoyl-CoA + H2O2  (mitochondria)
   Genes: V3C99_004769
   Evidence: PMID 11368003, 9862787

22. MAR01272, EC 4.2.1.17
   5(S),12(R)-dihydroxy-eicosa-2,8-trans-6,14-cis-tetraenoyl-CoA + H2O => 3(S),5(S),12(R)-trihydroxy-eicosa-8-trans-6,14-cis-trienoyl-CoA  (mitochondria)
   Genes: V3C99_005832
   Evidence: PMID 11368003, 9862787

23. MAR01274, EC 1.1.1.35, 1.1.1.211
   3(S),5(S),12(R)-trihydroxy-eicosa-8-trans-6,14-cis-trienoyl-CoA + NAD+ => 3-oxo-5(S),12(R)-dihydroxy-eicosa-8-trans-6,14-cis-trienoyl-CoA + H+ + NADH  (mitochondria)
   Genes: V3C99_005832 and V3C99_009075 and V3C99_018939
   Evidence: PMID 11368003, 9862787

24. MAR01276, EC 2.3.1.16, 1.1.1.211
   3-oxo-5(S),12(R)-dihydroxy-eicosa-8-trans-6,14-cis-trienoyl-CoA + CoA => 3(S),10(R)-OH-octadeca-6-trans-4,12-cis-trienoyl-CoA + acetyl-CoA  (mitochondria)
   Genes: V3C99_000507 and V3C99_002456 and V3C99_005832
   Evidence: PMID 9862787, 11368003

25. MAR01278, EC 3.1.2.2
   3(S),10(R)-OH-octadeca-6-trans-4,12-cis-trienoyl-CoA + H2O => 3(S),10(R)-OH-octadeca-6-trans-4,12-cis-trienoate + CoA + H+  (mitochondria)
   Genes: V3C99_017659
   Evidence: PMID 11673457

26. MAR01281, EC 1.1.1.184
   10,11-dihydro-12-epi-LTB4 + NADP+ <=> 10,11-dihydro-12-oxo-LTB4 + H+ + NADPH  (mitochondria)
   Genes: V3C99_007878

27. MAR01102, EC 1.1.1.184
   leukotriene B4 + NADP+ => 12-keto-LTB4 + H+ + NADPH  (mitochondria)
   Genes: V3C99_007878
   Evidence: PMID 7929234, 1326548

28. MAR01103, EC 1.1.1.184
   leukotriene B4 + NAD+ => 12-keto-LTB4 + H+ + NADH  (endoplasmic reticulum)
   Genes: V3C99_007878
   Evidence: PMID 9862787, 11368003, 9799565

29. MAR01121, EC 2.5.1.18
   12-keto-LTB4 + GSH <=> 12-oxo-c-LTB3  (endoplasmic reticulum)
   Genes: V3C99_001285 or V3C99_002273 or V3C99_008196 or V3C99_010488 or V3C99_011365 or V3C99_011366 or V3C99_011368 or V3C99_011369 or V3C99_011370 or V3C99_011371 or V3C99_011372 or V3C99_018865
   Evidence: PMID 8244977

30. MAR01105, EC 1.1.1.184
   leukotriene B4 + NADP+ => 12-keto-LTB4 + H+ + NADPH  (peroxisome)
   Genes: V3C99_007878
   Evidence: PMID 7929234, 1326548

31. MAR01122, EC 2.5.1.18
   12-keto-LTB4 + GSH <=> 12-oxo-c-LTB3  (peroxisome)
   Genes: V3C99_001285 or V3C99_002273 or V3C99_008196 or V3C99_010488 or V3C99_011365 or V3C99_011366 or V3C99_011368 or V3C99_011369 or V3C99_011370 or V3C99_011371 or V3C99_011372 or V3C99_018865
   Evidence: PMID 8244977

32. MAR01125, EC 1.1.1.184
   10,11-dihydro-12R-hydroxy-LTC4 + NADP+ <=> 12-oxo-c-LTB3 + H+ + NADPH  (peroxisome)
   Genes: V3C99_007878
   Evidence: PMID 8244977

33. MAR01230, EC 1.3.1.-
   12-keto-LTB4 + H+ + NADH => 10,11-dihydro-12-oxo-LTB4 + NAD+  (peroxisome)
   Genes: V3C99_001435 or V3C99_013360
   Evidence: PMID 9862787, 8244977

34. MAR01233, EC 1.1.1.184
   10,11-dihydro-12-oxo-LTB4 + H+ + NADPH => 10,11-dihydro-LTB4 + NADP+  (peroxisome)
   Genes: V3C99_007878
   Evidence: PMID 9862787, 8244977

35. MAR01266, EC 6.2.1.3
   10,11-dihydro-LTB4 + ATP + CoA => 10,11-dihydro-LTB4-CoA + AMP + PPi  (peroxisome)
   Genes: V3C99_001177 or V3C99_008910 or V3C99_019229
   Evidence: PMID 9784915

36. MAR01271, EC 1.3.3.6
   10,11-dihydro-LTB4-CoA + FAD => 5(S),12(R)-dihydroxy-eicosa-2,8-trans-6,14-cis-tetraenoyl-CoA + FADH2  (peroxisome)
   Genes: V3C99_004769
   Evidence: PMID 11368003, 9862787

37. MAR01273, EC 4.2.1.17
   5(S),12(R)-dihydroxy-eicosa-2,8-trans-6,14-cis-tetraenoyl-CoA + H2O => 3(S),5(S),12(R)-trihydroxy-eicosa-8-trans-6,14-cis-trienoyl-CoA  (peroxisome)
   Genes: V3C99_005832 and V3C99_013502
   Evidence: PMID 11368003, 9862787

38. MAR01282, EC 1.1.1.184
   10,11-dihydro-12-epi-LTB4 + NADP+ <=> 10,11-dihydro-12-oxo-LTB4 + H+ + NADPH  (peroxisome)
   Genes: V3C99_007878

39. MAR01106, EC 1.1.1.184
   leukotriene B4 + NAD+ => 12-keto-LTB4 + H+ + NADH  (peroxisome)
   Genes: V3C99_007878
   Evidence: PMID 9862787, 11368003, 9799565

40. MAR01113
   12,20-dioxo-LTB4 + H2O <=> 12-oxo-20-dihydroxy-LTB4  (cytosol)
   Evidence: PMID 9799565, 9862787, 11368003

41. MAR01116, EC 1.1.1.184
   12-oxo-10,11-dihydro-20-COOH-LTB4 + NADP+ <=> 12-oxo-20-carboxy-LTB4 + H+ + NADPH  (cytosol)
   Genes: V3C99_007878
   Evidence: PMID 8244977, 9862787

42. MAR01114
   12-oxo-20-carboxy-LTB4 + H+ + H2O <=> 12-oxo-20-trihydroxy-LTB4  (cytosol)
   Evidence: PMID 9799565, 9862787, 11368003

43. MAR01117, EC 1.1.1.184
   12-oxo-10,11-dihydro-20-COOH-LTB4 + NADP+ <=> 12-oxo-20-carboxy-LTB4 + H+ + NADPH  (endoplasmic reticulum)
   Genes: V3C99_007878
   Evidence: PMID 8244977, 9862787

44. MAR01115
   12-oxo-20-carboxy-LTB4 + H+ + H2O <=> 12-oxo-20-trihydroxy-LTB4  (endoplasmic reticulum)
   Evidence: PMID 9799565, 9862787, 11368003

45. MAR01129, EC 1.1.1.1
   20-OH-LTB4 + NAD+ <=> 20-oxo-LTB4 + H+ + NADH  (cytosol)
   Genes: V3C99_015227 or V3C99_016776
   Evidence: PMID 9862787, 11368003, 9799565

46. MAR01132, EC 1.2.1.3
   20-COOH-LTB4 + 2 H+ + NADH <=> 20-oxo-LTB4 + H2O + NAD+  (cytosol)
   Genes: V3C99_001141 or V3C99_001712 or V3C99_013685 or V3C99_013686
   Evidence: PMID 9799565, 9862787, 11368003

47. MAR01130, EC 1.1.1.1
   20-OH-LTB4 + NAD+ <=> 20-oxo-LTB4 + H+ + NADH  (mitochondria)
   Genes: V3C99_015227 or V3C99_016776
   Evidence: PMID 9862787, 11368003, 9799565

48. MAR01133, EC 1.2.1.3
   20-COOH-LTB4 + 2 H+ + NADH <=> 20-oxo-LTB4 + H2O + NAD+  (mitochondria)
   Genes: V3C99_001141 or V3C99_001712 or V3C99_013685 or V3C99_013686
   Evidence: PMID 9799565, 9862787, 11368003

49. MAR01131, EC 1.1.1.1
   20-OH-LTB4 + NAD+ <=> 20-oxo-LTB4 + H+ + NADH  (endoplasmic reticulum)
   Genes: V3C99_015227 or V3C99_016776
   Evidence: PMID 9862787, 11368003, 9799565

50. MAR01134, EC 1.2.1.3
   20-COOH-LTB4 + 2 H+ + NADH <=> 20-oxo-LTB4 + H2O + NAD+  (endoplasmic reticulum)
   Genes: V3C99_001141 or V3C99_001712 or V3C99_013685 or V3C99_013686
   Evidence: PMID 9799565, 9862787, 11368003

51. MAR01136
   20-dihydroxy-LTB4 <=> 20-oxo-LTB4 + H2O  (endoplasmic reticulum)
   Evidence: PMID 9799565, 9862787, 11368003

52. MAR01142
   20-COOH-LTB4 + H+ + H2O <=> 20-trihydroxy-LTB4  (endoplasmic reticulum)
   Evidence: PMID 9799565, 9862787, 11368003

53. MAR01146, EC 1.1.1.184
   5-oxo-6-trans-LTB4 + H+ + NADPH <=> 6-trans-LTB4 + NADP+  (cytosol)
   Genes: V3C99_007878
   Evidence: PMID 9694844

54. MAR01147, EC 1.1.1.184
   5-oxo-6-trans-LTB4 + H+ + NADPH <=> 6-trans-LTB4 + NADP+  (mitochondria)
   Genes: V3C99_007878
   Evidence: PMID 9694844

55. MAR01148, EC 1.1.1.184
   5-oxo-6-trans-LTB4 + H+ + NADPH <=> 6-trans-LTB4 + NADP+  (peroxisome)
   Genes: V3C99_007878
   Evidence: PMID 9694844

56. MAR01149
   5-oxo-6-trans-LTB4 + H+ + NADPH <=> 6,7-dihydro-5-oxo-LTB4 + NADP+  (cytosol)
   Genes: V3C99_008127 or V3C99_012815 or V3C99_013232 or V3C99_013894 or V3C99_015041 or V3C99_015153

57. MAR01153, EC 1.14.14.1
   6,7-dihydro-5-oxo-LTB4 + H+ + NADPH <=> 6,7-dihydro-LTB4 + NADP+  (cytosol)
   Genes: V3C99_008127 or V3C99_012815 or V3C99_013232 or V3C99_013894 or V3C99_015041 or V3C99_015153
   Evidence: PMID 9694844

58. MAR01157, EC 6.2.1.3
   6,7-dihydro-5-oxo-LTB4 + ATP + CoA => 5-oxo-12(R)-hydroxy-eicosa-(8E,10E,14Z)-trienoyl-CoA + AMP + PPi  (cytosol)
   Genes: V3C99_001177 or V3C99_008910 or V3C99_019229
   Evidence: PMID 9784915

59. MAR01150
   5-oxo-6-trans-LTB4 + H+ + NADPH <=> 6,7-dihydro-5-oxo-LTB4 + NADP+  (mitochondria)
   Genes: V3C99_008127 or V3C99_012815 or V3C99_013232 or V3C99_013894 or V3C99_015041 or V3C99_015153

60. MAR01154, EC 1.14.14.1
   6,7-dihydro-5-oxo-LTB4 + H+ + NADPH <=> 6,7-dihydro-LTB4 + NADP+  (mitochondria)
   Genes: V3C99_008127 or V3C99_012815 or V3C99_013232 or V3C99_013894 or V3C99_015041 or V3C99_015153
   Evidence: PMID 9694844

61. MAR01158, EC 6.2.1.3
   6,7-dihydro-5-oxo-LTB4 + ATP + CoA => 5-oxo-12(R)-hydroxy-eicosa-(8E,10E,14Z)-trienoyl-CoA + AMP + PPi  (mitochondria)
   Genes: V3C99_001177 or V3C99_008910 or V3C99_019229
   Evidence: PMID 9784915

62. MAR01161, EC 1.3.3.6
   5-oxo-12(R)-hydroxy-eicosa-(8E,10E,14Z)-trienoyl-CoA + O2 => 5-oxo-12(R)-hydroxy-eicosa-(2E,8E,10E,14Z)-tetraenoyl-CoA + H2O2  (mitochondria)
   Genes: V3C99_004769
   Evidence: PMID 7649996

63. MAR01163, EC 4.2.1.17
   5-oxo-12(R)-hydroxy-eicosa-(2E,8E,10E,14Z)-tetraenoyl-CoA + H2O => 3(S),12(R)-dihydroxy-5-oxo-eicosa-(8E,10E,14Z)-trienoyl-CoA  (mitochondria)
   Genes: V3C99_005832
   Evidence: PMID 7649996

64. MAR01165, EC 1.1.1.35, 1.1.1.211
   3(S),12(R)-dihydroxy-5-oxo-eicosa-(8E,10E,14Z)-trienoyl-CoA + NAD+ => 3,5-dioxo-12(R)-hydroxy-eicosa-(8E,10E,14Z)-trienoyl-CoA + H+ + NADH  (mitochondria)
   Genes: V3C99_005832 and V3C99_009075 and V3C99_018939
   Evidence: PMID 7649996

65. MAR01167, EC 2.3.1.16, 1.1.1.211
   3,5-dioxo-12(R)-hydroxy-eicosa-(8E,10E,14Z)-trienoyl-CoA + CoA => 3-oxo-10(R)-hydroxy-octadeca-(6E,8E,12Z)-trienoyl-CoA + acetyl-CoA  (mitochondria)
   Genes: V3C99_000507 and V3C99_002456 and V3C99_005832
   Evidence: PMID 7649996

66. MAR01170, EC 3.1.2.2
   3-oxo-10(R)-hydroxy-octadeca-(6E,8E,12Z)-trienoyl-CoA + H2O => 3-oxo-10(R)-hydroxy-octadeca-(6E,8E,12Z)-trienoate + CoA + H+  (mitochondria)
   Genes: V3C99_017659
   Evidence: PMID 11673457

67. MAR01151
   5-oxo-6-trans-LTB4 + H+ + NADPH <=> 6,7-dihydro-5-oxo-LTB4 + NADP+  (endoplasmic reticulum)
   Genes: V3C99_008127 or V3C99_012815 or V3C99_013232 or V3C99_013894 or V3C99_015041 or V3C99_015153

68. MAR01155, EC 1.14.14.1
   6,7-dihydro-5-oxo-LTB4 + H+ + NADPH <=> 6,7-dihydro-LTB4 + NADP+  (endoplasmic reticulum)
   Genes: V3C99_008127 or V3C99_012815 or V3C99_013232 or V3C99_013894 or V3C99_015041 or V3C99_015153
   Evidence: PMID 9694844

69. MAR01159, EC 6.2.1.3
   6,7-dihydro-5-oxo-LTB4 + ATP + CoA => 5-oxo-12(R)-hydroxy-eicosa-(8E,10E,14Z)-trienoyl-CoA + AMP + PPi  (endoplasmic reticulum)
   Genes: V3C99_001177 or V3C99_008910 or V3C99_019229
   Evidence: PMID 9784915

70. MAR01152
   5-oxo-6-trans-LTB4 + H+ + NADPH <=> 6,7-dihydro-5-oxo-LTB4 + NADP+  (peroxisome)
   Genes: V3C99_008127 or V3C99_012815 or V3C99_013232 or V3C99_013894 or V3C99_015041 or V3C99_015153

71. MAR01156, EC 1.14.14.1
   6,7-dihydro-5-oxo-LTB4 + H+ + NADPH <=> 6,7-dihydro-LTB4 + NADP+  (peroxisome)
   Genes: V3C99_008127 or V3C99_012815 or V3C99_013232 or V3C99_013894 or V3C99_015041 or V3C99_015153
   Evidence: PMID 9694844

72. MAR01160, EC 6.2.1.3
   6,7-dihydro-5-oxo-LTB4 + ATP + CoA => 5-oxo-12(R)-hydroxy-eicosa-(8E,10E,14Z)-trienoyl-CoA + AMP + PPi  (peroxisome)
   Genes: V3C99_001177 or V3C99_008910 or V3C99_019229
   Evidence: PMID 9784915

73. MAR01162, EC 1.3.3.6
   5-oxo-12(R)-hydroxy-eicosa-(8E,10E,14Z)-trienoyl-CoA + FAD => 5-oxo-12(R)-hydroxy-eicosa-(2E,8E,10E,14Z)-tetraenoyl-CoA + FADH2  (peroxisome)
   Genes: V3C99_004769
   Evidence: PMID 7649996

74. MAR01164, EC 4.2.1.17
   5-oxo-12(R)-hydroxy-eicosa-(2E,8E,10E,14Z)-tetraenoyl-CoA + H2O => 3(S),12(R)-dihydroxy-5-oxo-eicosa-(8E,10E,14Z)-trienoyl-CoA  (peroxisome)
   Genes: V3C99_005832 and V3C99_013502
   Evidence: PMID 7649996

75. MAR01168, EC 2.3.1.16
   3,5-dioxo-12(R)-hydroxy-eicosa-(8E,10E,14Z)-trienoyl-CoA + CoA => 3-oxo-10(R)-hydroxy-octadeca-(6E,8E,12Z)-trienoyl-CoA + acetyl-CoA  (peroxisome)
   Genes: V3C99_015297
   Evidence: PMID 7649996

76. MAR01171, EC 3.1.2.2
   3-oxo-10(R)-hydroxy-octadeca-(6E,8E,12Z)-trienoyl-CoA + H2O => 3-oxo-10(R)-hydroxy-octadeca-(6E,8E,12Z)-trienoate + CoA + H+  (peroxisome)
   Genes: V3C99_017659
   Evidence: PMID 11673457

77. MAR01186
   5-oxo-(6E)-12-epi-LTB4 <=> 5-oxo-12-HETE  (cytosol)
   Evidence: PMID 1326548, 7929234

78. MAR01190, EC 1.1.1.184
   5-oxo-(6E)-12-epi-LTB4 + H+ + NADPH <=> 6-trans-12-epi-LTB4 + NADP+  (cytosol)
   Genes: V3C99_007878
   Evidence: PMID 9694844

79. MAR01191, EC 1.1.1.184
   5-oxo-(6E)-12-epi-LTB4 + H+ + NADPH <=> 6-trans-12-epi-LTB4 + NADP+  (mitochondria)
   Genes: V3C99_007878
   Evidence: PMID 9694844

80. MAR01192, EC 1.1.1.184
   5-oxo-(6E)-12-epi-LTB4 + H+ + NADPH <=> 6-trans-12-epi-LTB4 + NADP+  (peroxisome)
   Genes: V3C99_007878
   Evidence: PMID 9694844

81. MAR01193, EC 1.14.14.1
   5-oxo-(6E)-12-epi-LTB4 + H+ + NADPH <=> 6,7-dihydro-5-oxo-12-epi-LTB4 + NADP+  (cytosol)
   Genes: V3C99_008127 or V3C99_012815 or V3C99_013232 or V3C99_013894 or V3C99_015041 or V3C99_015153
   Evidence: PMID 9694844

82. MAR01197
   6,7-dihydro-12-epi-LTB4 + NADP+ <=> 6,7-dihydro-5-oxo-12-epi-LTB4 + H+ + NADPH  (cytosol)

83. MAR01200, EC 6.2.1.3
   6,7-dihydro-5-oxo-12-epi-LTB4 + ATP + CoA => 5-oxo-12(S)-hydroxy-eicosa-(8E,10E,14Z)-trienoyl-CoA + AMP + PPi  (cytosol)
   Genes: V3C99_001177 or V3C99_008910 or V3C99_019229
   Evidence: PMID 9784915

84. MAR01194, EC 1.14.14.1
   5-oxo-(6E)-12-epi-LTB4 + H+ + NADPH <=> 6,7-dihydro-5-oxo-12-epi-LTB4 + NADP+  (mitochondria)
   Genes: V3C99_008127 or V3C99_012815 or V3C99_013232 or V3C99_013894 or V3C99_015041 or V3C99_015153
   Evidence: PMID 9694844

85. MAR01198
   6,7-dihydro-12-epi-LTB4 + NADP+ <=> 6,7-dihydro-5-oxo-12-epi-LTB4 + H+ + NADPH  (mitochondria)

86. MAR01201, EC 6.2.1.3
   6,7-dihydro-5-oxo-12-epi-LTB4 + ATP + CoA => 5-oxo-12(S)-hydroxy-eicosa-(8E,10E,14Z)-trienoyl-CoA + AMP + PPi  (mitochondria)
   Genes: V3C99_001177 or V3C99_008910 or V3C99_019229
   Evidence: PMID 9784915

87. MAR01204, EC 1.3.3.6
   5-oxo-12(S)-hydroxy-eicosa-(8E,10E,14Z)-trienoyl-CoA + O2 => 5-oxo-12(S)-hydroxy-eicosa-(2E,8E,10E,14Z)-tetraenoyl-CoA + H2O2  (mitochondria)
   Genes: V3C99_004769
   Evidence: PMID 7649996

88. MAR01206, EC 4.2.1.17
   5-oxo-12(S)-hydroxy-eicosa-(2E,8E,10E,14Z)-tetraenoyl-CoA + H2O => 3(S),12(S)-dihydroxy-5-oxo-eicosa-(8E,10E,14Z)-trienoyl-CoA  (mitochondria)
   Genes: V3C99_005832
   Evidence: PMID 7649996

89. MAR01208, EC 1.1.1.35, 1.1.1.211
   3(S),12(S)-dihydroxy-5-oxo-eicosa-(8E,10E,14Z)-trienoyl-CoA + NAD+ => 3,5-dioxo-12(S)-hydroxy-eicosa-(8E,10E,14Z)-trienoyl-CoA + H+ + NADH  (mitochondria)
   Genes: V3C99_005832 and V3C99_009075 and V3C99_018939
   Evidence: PMID 7649996

90. MAR01210, EC 2.3.1.16, 1.1.1.211
   3,5-dioxo-12(S)-hydroxy-eicosa-(8E,10E,14Z)-trienoyl-CoA + CoA => 3-oxo-10(S)-hydroxy-octadeca-(6E,8E,12Z)-trienoyl-CoA + acetyl-CoA  (mitochondria)
   Genes: V3C99_000507 and V3C99_002456 and V3C99_005832
   Evidence: PMID 7649996

91. MAR01212, EC 3.1.2.2
   3-oxo-10(S)-hydroxy-octadeca-(6E,8E,12Z)-trienoyl-CoA + H2O => 3-oxo-10(S)-hydroxy-octadeca-(6E,8E,12Z)-trienoate + CoA + H+  (mitochondria)
   Genes: V3C99_017659
   Evidence: PMID 11673457

92. MAR01195, EC 1.14.14.1
   5-oxo-(6E)-12-epi-LTB4 + H+ + NADPH <=> 6,7-dihydro-5-oxo-12-epi-LTB4 + NADP+  (endoplasmic reticulum)
   Genes: V3C99_008127 or V3C99_012815 or V3C99_013232 or V3C99_013894 or V3C99_015041 or V3C99_015153
   Evidence: PMID 9694844

93. MAR01202, EC 6.2.1.3
   6,7-dihydro-5-oxo-12-epi-LTB4 + ATP + CoA => 5-oxo-12(S)-hydroxy-eicosa-(8E,10E,14Z)-trienoyl-CoA + AMP + PPi  (endoplasmic reticulum)
   Genes: V3C99_001177 or V3C99_008910 or V3C99_019229
   Evidence: PMID 9784915

94. MAR01196, EC 1.14.14.1
   5-oxo-(6E)-12-epi-LTB4 + H+ + NADPH <=> 6,7-dihydro-5-oxo-12-epi-LTB4 + NADP+  (peroxisome)
   Genes: V3C99_008127 or V3C99_012815 or V3C99_013232 or V3C99_013894 or V3C99_015041 or V3C99_015153
   Evidence: PMID 9694844

95. MAR01199
   6,7-dihydro-12-epi-LTB4 + NADP+ <=> 6,7-dihydro-5-oxo-12-epi-LTB4 + H+ + NADPH  (peroxisome)

96. MAR01203, EC 6.2.1.3
   6,7-dihydro-5-oxo-12-epi-LTB4 + ATP + CoA => 5-oxo-12(S)-hydroxy-eicosa-(8E,10E,14Z)-trienoyl-CoA + AMP + PPi  (peroxisome)
   Genes: V3C99_001177 or V3C99_008910 or V3C99_019229
   Evidence: PMID 9784915

97. MAR01205, EC 1.3.3.6
   5-oxo-12(S)-hydroxy-eicosa-(8E,10E,14Z)-trienoyl-CoA + FAD => 5-oxo-12(S)-hydroxy-eicosa-(2E,8E,10E,14Z)-tetraenoyl-CoA + FADH2  (peroxisome)
   Genes: V3C99_004769
   Evidence: PMID 7649996

98. MAR01207, EC 4.2.1.17
   5-oxo-12(S)-hydroxy-eicosa-(2E,8E,10E,14Z)-tetraenoyl-CoA + H2O => 3(S),12(S)-dihydroxy-5-oxo-eicosa-(8E,10E,14Z)-trienoyl-CoA  (peroxisome)
   Genes: V3C99_005832 and V3C99_013502
   Evidence: PMID 7649996

99. MAR01211, EC 2.3.1.16
   3,5-dioxo-12(S)-hydroxy-eicosa-(8E,10E,14Z)-trienoyl-CoA + CoA => 3-oxo-10(S)-hydroxy-octadeca-(6E,8E,12Z)-trienoyl-CoA + acetyl-CoA  (peroxisome)
   Genes: V3C99_015297
   Evidence: PMID 7649996

100. MAR01213, EC 3.1.2.2
   3-oxo-10(S)-hydroxy-octadeca-(6E,8E,12Z)-trienoyl-CoA + H2O => 3-oxo-10(S)-hydroxy-octadeca-(6E,8E,12Z)-trienoate + CoA + H+  (peroxisome)
   Genes: V3C99_017659
   Evidence: PMID 11673457

101. MAR01241
   10,11-dihydro-20-trihydroxy-LTB4 <=> 20-COOH-10,11-dihydro-LTB4 + H+ + H2O  (cytosol)

102. MAR01244, EC 1.1.1.184
   20-COOH-10,11-dihydro-LTB4 + NADP+ => 20-COOH-LTB4 + H+ + NADPH  (cytosol)
   Genes: V3C99_007878
   Evidence: PMID 9862787, 8847485

103. MAR01248, EC 6.2.1.3
   20-COOH-LTB4 + ATP + CoA => 20-CoA-20-oxo-LTB4 + AMP + PPi  (cytosol)
   Genes: V3C99_001177 or V3C99_008910 or V3C99_019229
   Evidence: PMID 9784915

104. MAR01245, EC 1.1.1.184
   20-COOH-10,11-dihydro-LTB4 + NADP+ => 20-COOH-LTB4 + H+ + NADPH  (mitochondria)
   Genes: V3C99_007878
   Evidence: PMID 9862787, 8847485

105. MAR01247
   20-COOH-LTB4 + CoA + FAD + H2O + NAD+ => 18-COOH-LTB4 + acetyl-CoA + FADH2 + H+ + NADH  (mitochondria)

106. MAR01249, EC 6.2.1.3
   20-COOH-LTB4 + ATP + CoA => 20-CoA-20-oxo-LTB4 + AMP + PPi  (mitochondria)
   Genes: V3C99_001177 or V3C99_008910 or V3C99_019229
   Evidence: PMID 9784915

107. MAR01253, EC 1.3.3.6
   20-CoA-20-oxo-LTB4 + O2 => (18E)-20-oxo-20-CoA-LTB4 + H2O2  (mitochondria)
   Genes: V3C99_004769
   Evidence: PMID 12054595

108. MAR01255, EC 4.2.1.17
   (18E)-20-oxo-20-CoA-LTB4 + H2O => 20-CoA-20-oxo-18r-hydroxy-LTB4  (mitochondria)
   Genes: V3C99_005832
   Evidence: PMID 12054595

109. MAR01257, EC 1.1.1.35, 1.1.1.211
   20-CoA-20-oxo-18r-hydroxy-LTB4 + NAD+ => 18,20-dioxo-20-CoA-LTB4 + H+ + NADH  (mitochondria)
   Genes: V3C99_005832 and V3C99_009075 and V3C99_018939
   Evidence: PMID 12054595

110. MAR01259, EC 2.3.1.16, 1.1.1.211
   18,20-dioxo-20-CoA-LTB4 + CoA => 18-CoA-18-oxo-dinor-LTB4 + acetyl-CoA  (mitochondria)
   Genes: V3C99_000507 and V3C99_002456 and V3C99_005832
   Evidence: PMID 12054595

111. MAR01261, EC 3.1.2.2
   18-CoA-18-oxo-dinor-LTB4 + H2O => CoA + H+ + omega-carboxy-trinor-LTB4  (mitochondria)
   Genes: V3C99_017659
   Evidence: PMID 11673457

112. MAR01246, EC 1.1.1.184
   20-COOH-10,11-dihydro-LTB4 + NADP+ => 20-COOH-LTB4 + H+ + NADPH  (peroxisome)
   Genes: V3C99_007878
   Evidence: PMID 9862787, 8847485

113. MAR01251, EC 6.2.1.3
   20-COOH-LTB4 + ATP + CoA => 20-CoA-20-oxo-LTB4 + AMP + PPi  (peroxisome)
   Genes: V3C99_001177 or V3C99_008910 or V3C99_019229
   Evidence: PMID 9784915

114. MAR01254, EC 1.3.3.6
   20-CoA-20-oxo-LTB4 + FAD => (18E)-20-oxo-20-CoA-LTB4 + FADH2  (peroxisome)
   Genes: V3C99_004769
   Evidence: PMID 12054595

115. MAR01256, EC 4.2.1.17
   (18E)-20-oxo-20-CoA-LTB4 + H2O => 20-CoA-20-oxo-18r-hydroxy-LTB4  (peroxisome)
   Genes: V3C99_005832 and V3C99_013502
   Evidence: PMID 12054595

116. MAR01250, EC 6.2.1.3
   20-COOH-LTB4 + ATP + CoA => 20-CoA-20-oxo-LTB4 + AMP + PPi  (endoplasmic reticulum)
   Genes: V3C99_001177 or V3C99_008910 or V3C99_019229
   Evidence: PMID 9784915

117. MAR01260, EC 2.3.1.16
   18,20-dioxo-20-CoA-LTB4 + CoA => 18-CoA-18-oxo-dinor-LTB4 + acetyl-CoA  (peroxisome)
   Genes: V3C99_015297
   Evidence: PMID 12054595

118. MAR01262, EC 3.1.2.2
   18-CoA-18-oxo-dinor-LTB4 + H2O => CoA + H+ + omega-carboxy-trinor-LTB4  (peroxisome)
   Genes: V3C99_017659
   Evidence: PMID 11673457

119. MAR01265, EC 6.2.1.3
   10,11-dihydro-LTB4 + ATP + CoA => 10,11-dihydro-LTB4-CoA + AMP + PPi  (endoplasmic reticulum)
   Genes: V3C99_001177 or V3C99_008910 or V3C99_019229
   Evidence: PMID 9784915

120. MAR01277, EC 2.3.1.16
   3-oxo-5(S),12(R)-dihydroxy-eicosa-8-trans-6,14-cis-trienoyl-CoA + CoA => 3(S),10(R)-OH-octadeca-6-trans-4,12-cis-trienoyl-CoA + acetyl-CoA  (peroxisome)
   Genes: V3C99_015297
   Evidence: PMID 9862787, 11368003

121. MAR01279, EC 3.1.2.2
   3(S),10(R)-OH-octadeca-6-trans-4,12-cis-trienoyl-CoA + H2O => 3(S),10(R)-OH-octadeca-6-trans-4,12-cis-trienoate + CoA + H+  (peroxisome)
   Genes: V3C99_017659
   Evidence: PMID 11673457

122. (7E,9E,11Z,14Z)-(5S,6R)-6-(cystein-S-yl)-5-hydroxyicosa-7,9,11,14-tetraenoate,NADPH:oxygen oxidoreductase (20-hydroxylating), EC 1.14.13.34
   H+ + leukotriene E4 + NADPH + O2 => 20-hydroxy-LTE4 + H2O + NADP+  (peroxisome)
   Evidence: PMID 12054595

123. MAR01288, EC 1.1.1.1
   20-hydroxy-LTE4 + NAD+ => 20-oxo-LTE4 + H+ + NADH  (peroxisome)
   Genes: V3C99_015227 or V3C99_016776
   Evidence: PMID 12054595

124. MAR01289, EC 1.2.1.3
   20-oxo-LTE4 + H2O + NAD+ => 20-COOH-LTE4 + 2 H+ + NADH  (peroxisome)
   Genes: V3C99_001141 or V3C99_001712 or V3C99_013685 or V3C99_013686
   Evidence: PMID 12054595

125. MAR01290, EC 6.2.1.3
   20-COOH-LTE4 + ATP + CoA => 20-COOH-LTE4-CoA + AMP + PPi  (peroxisome)
   Genes: V3C99_001177 or V3C99_008910 or V3C99_019229
   Evidence: PMID 9784915

126. MAR01291, EC 1.3.3.6
   20-COOH-LTE4-CoA + FAD => (18E)-20-oxo-20-CoA-LTE4 + FADH2  (peroxisome)
   Genes: V3C99_004769
   Evidence: PMID 12054595

127. MAR01292, EC 4.2.1.17
   (18E)-20-oxo-20-CoA-LTE4 + H2O => 18(R)-hydroxy-20-oxo-20-CoA-LTE4  (peroxisome)
   Genes: V3C99_005832 and V3C99_013502
   Evidence: PMID 12054595

128. MAR01294, EC 2.3.1.16
   20-COOH-18-oxo-LTE4-CoA + CoA => acetyl-CoA + omega-COOH-dinor-LTE4-CoA  (peroxisome)
   Genes: V3C99_015297
   Evidence: PMID 12054595

129. MAR01295, EC 3.1.2.2
   18-COOH-LTE4 + CoA + H+ <=> H2O + omega-COOH-dinor-LTE4-CoA  (peroxisome)
   Genes: V3C99_017659
   Evidence: PMID 11673457

130. MAR01296, EC 1.3.3.6
   FAD + omega-COOH-dinor-LTE4-CoA => 18-COOH-(16E)-dinor-LTE5-CoA + FADH2  (peroxisome)
   Genes: V3C99_004769
   Evidence: PMID 12054595

131. MAR01298, EC 5.3.3.8
   16e-18-oxo-18-CoA-dinor-LTE4 <=> 18-COOH-(15E)-dinor-LTE4-CoA  (peroxisome)
   Genes: V3C99_005832 and V3C99_013502
   Evidence: PMID 12054595

132. MAR01299, EC 4.2.1.17
   16e-18-oxo-18-CoA-dinor-LTE4 + H2O => 16(S)-hydroxy-18-oxo-18-CoA-LTE4  (peroxisome)
   Genes: V3C99_005832 and V3C99_013502
   Evidence: PMID 12054595

133. MAR01301, EC 2.3.1.16
   16e-18-oxo-18-CoA-dinor-LTE4 + CoA + H2O => acetyl-CoA + 5 H+ + omega-COOH-tetranor-LTE3-CoA  (peroxisome)
   Genes: V3C99_015297

134. MAR01302, EC 3.1.2.27, 2.3.1.65
   H+ + H2O + omega-COOH-tetranor-LTE3-CoA => CoA + omega-COOH-tetranor-LTE3  (peroxisome)
   Genes: V3C99_013654 or V3C99_015552 or V3C99_017659

135. MAR01303, EC 1.3.3.6
   FAD + 3 H+ + omega-COOH-tetranor-LTE3-CoA => (13E)-tetranor-16-oxo-16-CoA-LTE4 + FADH2  (peroxisome)
   Genes: V3C99_004769

136. MAR01304, EC 3.1.2.2
   (13E)-tetranor-16-oxo-16-CoA-LTE4 + H2O => (13E)-tetranor-16-carboxy-LTE4 + CoA + H+  (peroxisome)
   Genes: V3C99_017659
   Evidence: PMID 11673457

137. leukotriene-C4 hydrolase, EC 2.3.2.2
   H2O + leukotriene C4 => glutamate + LTD4  (cytosol)
   Genes: V3C99_005104
   Evidence: PMID 1968061